Reaction catalysed:
- hexadecanoyl-CoA + H2O = hexadecanoate + CoA + H(+)
Rhea reactions: hexadecanoyl-CoA + H2O = hexadecanoate + CoA + H(+) (RHEA:16645)
Cofactors recorded on its proteins: Zn(2+) (4)
Pathways recorded on its proteins:
- Lipid metabolism; fatty acid metabolism (19)
- Lipid metabolism; fatty acid beta-oxidation (5)
- Lipid metabolism; fatty acid biosynthesis (1)

Swiss-Prot proteins (67 in 17 organisms):
- Arabidopsis thaliana (Mouse-ear cress): ACH2 (F4HU51)
- Bos taurus (Bovine): ACOT9 (Q3SWX2), MBLAC2 (A5PJT0), PPT1 (P45478), PPT2 (Q1JQA0), THEM4 (A1A4L1), ACAA2 (Q3T0R7)
- Cricetulus griseus (Chinese hamster) (Cricetulus barabensis griseus): PLA2G6 (A0A3L7I2I8)
- Drosophila melanogaster (Fruit fly): Ppt2 (Q9VKH6)
- Escherichia coli (strain K12): tesA (P0ADA1)
- Escherichia coli O6:H1 (strain CFT073 / ATCC 700928 / UPEC): tesA (P0ADA2)
- Gallus gallus (Chicken): MBLAC2 (Q5F336)
- Homo sapiens (Human): ACOT11 (Q8WXI4), ACOT13 (Q9NPJ3), ACOT1 (Q86TX2), ACOT2 (P49753), ACOT4 (Q8N9L9), ACOT8 (O14734), ACOT9 (Q9Y305), BAAT (Q14032), ACOT7 (O00154), MBLAC2 (Q68D91), PLA2G6 (O60733), PPT1 (P50897), PPT2 (Q9UMR5), THEM4 (Q5T1C6), THEM5 (Q8N1Q8), ACAA2 (P42765)
- Macaca fascicularis (Crab-eating macaque) (Cynomolgus monkey): PPT1 (Q8HXW6)
- Mus musculus (Mouse): Acot11 (Q8VHQ9), Acot13 (Q9CQR4), Acot1 (O55137), Acot2 (Q9QYR9), Acot3 (Q9QYR7), Acot5 (Q6Q2Z6), Acot8 (P58137), Acot9 (Q9R0X4), Baat (Q91X34), Acot7 (Q91V12), Mblac2 (Q8BL86), Pla2g6 (P97819), Ppt1 (O88531), Ppt2 (O35448), Them4 (Q3UUI3), Them5 (Q9CQJ0), Acaa2 (Q8BWT1)
- Mycobacterium tuberculosis (strain ATCC 25618 / H37Rv): fcoT (P9WM67), tesA (P9WQD5)
- Pongo abelii (Sumatran orangutan) (Pongo pygmaeus abelii): ACOT13 (Q5R833), ACAA2 (Q5RES5)
- Pseudomonas putida (strain ATCC 47054 / DSM 6125 / CFBP 8728 / NCIMB 11950 / KT2440): estP (Q88QS0)
- Rattus norvegicus (Rat): Acot1 (O88267), Acot2 (O55171), Acot8 (Q8VHK0), Baat (Q63276), Acot7 (Q64559), Pla2g6 (P97570), P80250, Ppt1 (P45479), Ppt2 (O70489), Them4 (Q566R0), Acaa2 (P13437)
- Saccharomyces cerevisiae (strain ATCC 204508 / S288c) (Baker's yeast): TES1 (P41903)
- Streptomyces rimosus: Q93MW7
- Xenopus laevis (African clawed frog): ppt2-a (Q6PCJ9), ppt2-b (Q6GNY7), them4 (Q6GLK2)

This is EC 3.1.2.2, palmitoyl-CoA hydrolase.
Other names: long-chain fatty-acyl-CoA hydrolase
Class: Hydrolases (EC 3.-.-.-) > Acting on ester bonds (EC 3.1.-.-) > Thiolester hydrolases (EC 3.1.2.-)
Comments:
- Also hydrolyzes CoA thioesters of other long-chain fatty acids.
